Alprostadil
Mus musculus, Comparative Toxicogenomics Database, MeSH D000527

Alprostadil results in decreased secretion of protein:
- Tnf (PMID 7956562)

Alprostadil results in increased expression of mRNA:
- Tnfrsf11b (PMID 25677506)

Alprostadil results in increased secretion of protein:
- Tnfrsf11b (PMID 25677506)

Interactions in context:
- Alprostadil inhibits the reaction [Carbamazepine results in increased expression of CXCL2 mRNA] (PMID 22790970)
- Alprostadil inhibits the reaction [[Phenytoin co-treated with Buthionine Sulfoximine] results in increased expression of CXCL2 mRNA] (PMID 23986454)
- Alprostadil inhibits the reaction [Carbamazepine results in increased expression of IL23A mRNA] (PMID 22790970)
- Alprostadil inhibits the reaction [Carbamazepine results in increased expression of IL6 mRNA] (PMID 22790970)
- pyrazolanthrone inhibits the reaction [Alprostadil results in increased secretion of TNFRSF11B protein] (PMID 25677506)
- Resveratrol inhibits the reaction [Alprostadil results in increased expression of TNFRSF11B mRNA] (PMID 25677506)
- Resveratrol inhibits the reaction [Alprostadil results in increased secretion of TNFRSF11B protein] (PMID 25677506)
- SB 203580 inhibits the reaction [Alprostadil results in increased secretion of TNFRSF11B protein] (PMID 25677506)
- SRT1720 inhibits the reaction [Alprostadil results in increased secretion of TNFRSF11B protein] (PMID 25677506)

Effects on cell and tissue processes:
- Alprostadil results in decreased apoptotic process, in Bone Marrow, Endothelium, Stem Cells (PMID 17291526)
- Alprostadil results in decreased cell population proliferation, in T-Lymphocytes (PMID 7028332)
- Alprostadil results in increased cell population proliferation, in Bone Marrow, Endothelium, Stem Cells (PMID 17291526)
- [gamma-Linolenic Acid results in increased abundance of Alprostadil] which results in increased cell population proliferation, in Muscle, Smooth, Vascular, Cells, Cultured (PMID 9278557)
- Nitric Oxide affects the reaction [Alprostadil results in increased cell population proliferation], in Bone Marrow, Endothelium, Stem Cells (PMID 17291526)
- Alprostadil inhibits the reaction [IL4 results in increased positive regulation of cell size], in B-Lymphocytes (PMID 1328389)
- Alprostadil inhibits the reaction [[Lipopolysaccharides co-treated with IL4] results in increased positive regulation of cell size], in B-Lymphocytes (PMID 1328389)
- Alprostadil inhibits the reaction [Lipopolysaccharides results in increased positive regulation of cell size], in B-Lymphocytes (PMID 1328389)
